Regulated entity: EIF4EBP2
Type: protein
Organism: Homo sapiens
Identifier: Q13542
Protein name: Eukaryotic translation initiation factor 4E-binding protein 2

Curated causal relations that act on it:
MTOR (Serine/threonine-protein kinase mTOR) down-regulates EIF4EBP2 by phosphorylation.
  Evidence (PMID 14967450; Homo sapiens): Here, we show that cancer cells acquire resistance to astori by downregulating eukaryotic translation initiation factor (eif4e)-binding proteins (4e-bps-eif4ebp1, eif4ebp2).
  Evidence (PMID 23100465; Homo sapiens): Here, we show that cancer cells acquire resistance to astori by downregulating eukaryotic translation initiation factor (eif4e)-binding proteins (4e-bps-eif4ebp1, eif4ebp2).